Caption: Diagram of SigB regulatory pathways of general stress response under stress conditions in Bacillus subtilis. Energy stress activates the PP2C-type phosphatase RsbP (P for simplicity) and the agonist protein RsbQ (Q for simplicity) which form a complex RsbQP (QP for simplicity) to dephosphorylate RsbV∼Pi (V∼P). Environmental stress induces the kinase activity of RsbT (T for simplicity) to phosphorylate RsbRA (RA∼P), RbsRB (RB∼P), and RsbS (S∼P). Released T from the stressosome binds and activates the PP2C-type phosphatase RsbU (U for simplicity) to dephosphorylate RsbV∼Pi (V∼P). Dephosphorylated RsbV (V), formed by the phosphatases P and/or U, binds to RsbW (W for simplicity), releasing SigB (σB) which in turn binds to RNAP and activates its target genes (i.e., GSR and spo0E). A third SigB activating pathway by low temperature stress operates independently of U, P, and V activities at the level of complex stability between RsbW and SigB (WσB). The RbsX phosphatase is responsible for the dephosphorylation of RsbRA∼Pi, RsbRB∼Pi, and RsbS∼Pi, to restore the levels of SigB activity to the ones present before stress (not shown for simplicity). See the text for further details.
Paper: The Stress-Responsive Alternative Sigma Factor SigB of Bacillus subtilis and Its Relatives: An Old Friend With New Functions. Facundo Rodriguez Ayala, et al. Front Microbiol. 2020;11:1761. PMC7522486, F3
Pathway figure: Diagram of SigB regulatory pathways of general stress response under stress conditions in Bacillus subtilis
